Pathway: UDP-N-acetyl-alpha-D-glucosamine biosynthesis
Organism: Bartonella quintana (strain Toulouse) (Rochalimaea quintana)

Class: Nucleotide-sugar biosynthesis

Sub-pathway: N-acetyl-alpha-D-glucosamine 1-phosphate from alpha-D-glucosamine 6-phosphate (route II)
Step 2 of 2: Bifunctional protein GlmU, gene glmU (BQ07650), UniProt Q6FZH5, EC 2.7.7.23, 2.3.1.157
  alpha-D-glucosamine 1-phosphate + acetyl-CoA = N-acetyl-alpha-D-glucosamine 1-phosphate + CoA + H(+) [RHEA:13725]
  N-acetyl-alpha-D-glucosamine 1-phosphate + UTP + H(+) = UDP-N-acetyl-alpha-D-glucosamine + diphosphate [RHEA:13509]
  Cofactors: Mg(2+)
  Location: Cytoplasm
  Function: Catalyzes the last two sequential reactions in the de novo biosynthetic pathway for UDP-N-acetylglucosamine (UDP-GlcNAc). The C-terminal domain catalyzes the transfer of acetyl group from acetyl coenzyme A to glucosamine-1-phosphate (GlcN-1-P) to produce N-acetylglucosamine-1-phosphate (GlcNAc-1-P), which is converted into UDP-GlcNAc by the transfer of uridine 5-monophosphate (from uridine 5-triphosphate), a reaction catalyzed by the N-terminal domain.
  Evidence for the pathway: by sequence model

Sub-pathway: UDP-N-acetyl-alpha-D-glucosamine from N-acetyl-alpha-D-glucosamine 1-phosphate
Step 1 of 1: Bifunctional protein GlmU, gene glmU (BQ07650), UniProt Q6FZH5, EC 2.7.7.23, 2.3.1.157
  alpha-D-glucosamine 1-phosphate + acetyl-CoA = N-acetyl-alpha-D-glucosamine 1-phosphate + CoA + H(+) [RHEA:13725]
  N-acetyl-alpha-D-glucosamine 1-phosphate + UTP + H(+) = UDP-N-acetyl-alpha-D-glucosamine + diphosphate [RHEA:13509]
  Cofactors: Mg(2+)
  Location: Cytoplasm
  Function: Catalyzes the last two sequential reactions in the de novo biosynthetic pathway for UDP-N-acetylglucosamine (UDP-GlcNAc). The C-terminal domain catalyzes the transfer of acetyl group from acetyl coenzyme A to glucosamine-1-phosphate (GlcN-1-P) to produce N-acetylglucosamine-1-phosphate (GlcNAc-1-P), which is converted into UDP-GlcNAc by the transfer of uridine 5-monophosphate (from uridine 5-triphosphate), a reaction catalyzed by the N-terminal domain.
  Evidence for the pathway: by sequence model
